Data on one enzyme class from the literature (BRENDA) (part 2 of 2)

Chen, R.; Liu, X.; Wang, J.; Lin, J.; Wei, D. Cloning, expression, and characterization of an anti-Prelog stereospecific carbonyl reductase from Gluconobacter oxydans DSM2343 (2015), Enzyme Microb. Technol., 70, 18-27.
Organisms: Gluconobacter oxydans, Gluconobacter oxydans DSM 2343
Substrates and products: 1-phenyl-1,2-propandione + NADPH + H+ -> ? + NADP+ [Gluconobacter oxydans, Gluconobacter oxydans DSM 2343]; 2,3-butanedione + NADPH + H+ -> (R)-2-hydroxy-3-oxo-butane + NADP+ [Gluconobacter oxydans, Gluconobacter oxydans DSM 2343]; 2,3-pentanedione + NADPH + H+ -> (R)-2-hydroxy-3-oxo-pentane + NADP+ [Gluconobacter oxydans]; 4-phenylbutan-2-one + NADPH + H+ -> (2R)-4-phenylbutan-2-ol + NADP+ (product: 99% conversion, 97.9% enantiomeric excess) [Gluconobacter oxydans]; ethyl 2-oxo-4-phenylbutanoate + NADPH + H+ -> ethyl (2S)-2-hydroxy-4-phenylbutanoate + NADP+ (product: 93% conversion, 99% enantiomeric excess) [Gluconobacter oxydans, Gluconobacter oxydans DSM 2343]; ethyl 4-chloro-3-oxobutanoate + NADPH + H+ -> ethyl (3S)-4-chloro-3-hydroxybutanoate + NADP+ (product: 73.4% conversion, 99% enantiomeric excess) [Gluconobacter oxydans, Gluconobacter oxydans DSM 2343]; ethyl oxo(phenyl)acetate + NADPH + H+ -> ethyl (2S)-hydroxy(phenyl)acetate + NADP+ [Gluconobacter oxydans]; the enzyme does not obey Prelog's rule and exhibits anti-Prelog enantiopreference. Hydride transfer occurs at the si faces of carbonyl group for ethyl 4-chloro-3-oxobutanoate (COBE), which is then selectively reduced to the chiral (S)-alcohol. Aromatic ketones are reduced to (R)-enantiomers, whereas keto esters are reduced to (S)-hydroxy esters with different enantioselectivities [Gluconobacter oxydans, Gluconobacter oxydans DSM 2343]
Cofactors: no cofactor: NADH [Gluconobacter oxydans]; NADPH [Gluconobacter oxydans]
Metals and ions: Ca2+ (5 mM, 156% of initial activity) [Gluconobacter oxydans]; Mg2+ (5 mM, 109% of initial activity) [Gluconobacter oxydans]; NH4+ (5 mM, 124% of initial activity) [Gluconobacter oxydans]
Inhibitors (-): Al3+ (5 mM, 93% of initial activity) [Gluconobacter oxydans]; Fe3+ (0.5 mM, 68% of initial activity) [Gluconobacter oxydans]
KM: 0.18 mM for NADPH (pH 7.4, 30°C) [Gluconobacter oxydans]; 0.72 mM for 2,3-Butanedione (pH 7.4, 30°C) [Gluconobacter oxydans]; 1.27 mM for ethyl 4-chloro-3-oxobutanoate (pH 7.4, 30°C) [Gluconobacter oxydans]
kcat: 5.2 s-1 for ethyl 4-chloro-3-oxobutanoate (pH 7.4, 30°C) [Gluconobacter oxydans]; 36.1 s-1 for 2,3-Butanedione (pH 7.4, 30°C) [Gluconobacter oxydans]
kcat/KM: 4.1 mM-1 s-1 for ethyl 4-chloro-3-oxobutanoate (pH 7.4, 30°C) [Gluconobacter oxydans]; 50.1 mM-1 s-1 for 2,3-Butanedione (pH 7.4, 30°C) [Gluconobacter oxydans]
pH optimum: 9 [Gluconobacter oxydans]
Temperature optimum: 30 °C [Gluconobacter oxydans]

Nealon, C.M.; Welsh, T.P.; Kim, C.S.; Phillips, R.S. I86A/C295A mutant secondary alcohol dehydrogenase from Thermoanaerobacter ethanolicus has broadened substrate specificity for aryl ketones (2016), Arch. Biochem. Biophys., 606, 151-156 .
Organisms: Thermoanaerobacter ethanolicus
Substrates and products: 1-(2-pyridyl)acetone + NADPH + H+ <=> 1-(2-pyridyl)ethanol + NADP+; 1-(2-thienyl)acetone + NADPH + H+ <=> 1-(2-thienyl)ethanol + NADP+; 1-(3-pyridyl)acetone + NADPH + H+ <=> 1-(3-pyridyl)ethanol + NADP+; 1-(3-thienyl)acetone + NADPH + H+ <=> 1-(3-thienyl)ethanol + NADP+; 1-(4-pyridyl)acetone + NADPH + H+ <=> 1-(4-pyridyl)ethanol + NADP+; 1-phenylpropanone + NADPH + H+ <=> 1-phenylpropanol + NADP+; 2',4'-difluoro-acetophenone + NADPH + H+ <=> 1-(2',4'-difluoro)-phenylethanol + NADP+; 2'-methylacetophenone + NADPH + H+ <=> 1-(2'-methyl)phenylethanol + NADP+; 3'-bromo-acetophenone + NADPH + H+ <=> 1-(3'-bromo-)phenylethanol + NADP+; 3'-chloroacetophenone + NADPH + H+ <=> 1-(3'-chlorophenyl)ethanol + NADP+; 3'-iodoacetophenone + NADPH + H+ <=> 1-(3'-iodophenyl)ethanol + NADP+; 3'-methoxyacetophenone + NADPH + H+ <=> 1-(3'-methoxyphenyl)ethanol + NADP+; 3'-methylacetophenone + NADPH + H+ <=> 1-(3'-methylphenyl)ethanol + NADP+; 3'-trifluoromethyl-acetophenone + NADPH + H+ <=> 1-[(3'-trifluoromethyl)phenyl]ethanol + NADP+; 3'-trifluoromethylacetophenone + NADPH + H+ <=> 1-[(3'-trifluoromethyl)phenyl]ethanol + NADP+; acetone + NADPH + H+ <=> 2-propanol + NADP+; acetophenone + NADPH + H+ <=> 1-phenylethanol + NADP+; the enzyme mutant I86A/C295A SADH gives high conversions and very high enantiomeric excess of the anti-Prelog R-alcohols from the tested substrates, it shows broad substrate specificity for meta-substituted, but not para-substituted, acetophenones and aryl ketones
Cofactors: NADP+; NADPH
Metals and ions: Zn2+ (required)
Inhibitors (-): Dichloromethane
KM: Michaelis-Menten kinetics
kcat: 0.04 s-1 for 3'-trifluoromethyl-acetophenone (pH 6.5, 50°C, wild-type enzyme); 0.08 s-1 for 3'-methoxy-acetophenone (pH 6.5, 50°C, wild-type enzyme); 0.18 s-1 for 2'-methylacetophenone (pH 6.5, 50°C, wild-type enzyme); 0.47 s-1 for 1-(3-pyridyl)acetone (pH 6.5, 50°C, mutant I86A); 0.61 s-1 for 3'-iodo-acetophenone (pH 6.5, 50°C, wild-type enzyme); 0.66 s-1 for 3'-chloro-acetophenone (pH 6.5, 50°C, mutant I86A); 1.01 s-1 for acetone (pH 6.5, 50°C, mutant I86A); 1.5 s-1 for 1-(2-thienyl)acetone (pH 6.5, 50°C, wild-type enzyme); 1.7 s-1 for 1-(4-pyridyl)acetone (pH 6.5, 50°C, mutant I86A); 1.7 s-1 for 1-(2-thienyl)acetone (pH 6.5, 50°C, mutant I86A); 2 s-1 for 3'-methylacetophenone (pH 6.5, 50°C, wild-type enzyme); 2.2 s-1 for 2',4'-difluoro-acetophenone (pH 6.5, 50°C, mutant I86A); 2.31 s-1 for 1-(2-pyridyl)acetone (pH 6.5, 50°C, wild-type enzyme); 2.9 s-1 for 2',4'-difluoro-acetophenone (pH 6.5, 50°C, wild-type enzyme); 6.5 s-1 for 1-phenylpropanone (pH 6.5, 50°C, mutant I86A); 6.5 s-1 for 3'-bromo-acetophenone (pH 6.5, 50°C, wild-type enzyme); 6.9 s-1 for 1-(2-pyridyl)acetone (pH 6.5, 50°C, mutant I86A); 8.2 s-1 for acetophenone (pH 6.5, 50°C, mutant I86A); 12.3 s-1 for 3'-chloro-acetophenone (pH 6.5, 50°C, wild-type enzyme); 13.1 s-1 for 1-(4-pyridyl)acetone (pH 6.5, 50°C, wild-type enzyme); 14.9 s-1 for 1-(3-thienyl)acetone (pH 6.5, 50°C, mutant I86A); 15.8 s-1 for acetophenone (pH 6.5, 50°C, wild-type enzyme); 23.3 s-1 for 1-phenylpropanone (pH 6.5, 50°C, wild-type enzyme); 35 s-1 for acetone (pH 6.5, 50°C, wild-type enzyme)
kcat/KM: 0.018 mM-1 s-1 for 2'-methylacetophenone (pH 6.5, 50°C, wild-type enzyme); 0.025 mM-1 s-1 for 3'-trifluoromethyl-acetophenone (pH 6.5, 50°C, wild-type enzyme); 0.16 mM-1 s-1 for 3'-iodo-acetophenone (pH 6.5, 50°C, wild-type enzyme); 0.18 mM-1 s-1 for 3'-methylacetophenone (pH 6.5, 50°C, wild-type enzyme); 0.2 mM-1 s-1 for 1-(3-pyridyl)acetone (pH 6.5, 50°C, mutant I86A); 0.21 mM-1 s-1 for 3'-methoxy-acetophenone (pH 6.5, 50°C, wild-type enzyme); 0.23 mM-1 s-1 for 2',4'-difluoro-acetophenone (pH 6.5, 50°C, wild-type enzyme); 0.26 mM-1 s-1 for 1-(2-pyridyl)acetone (pH 6.5, 50°C, wild-type enzyme); 0.26 mM-1 s-1 for 1-(2-thienyl)acetone (pH 6.5, 50°C, wild-type enzyme); 0.35 mM-1 s-1 for 1-(2-thienyl)acetone (pH 6.5, 50°C, wild-type enzyme); 0.41 mM-1 s-1 for 3'-chloro-acetophenone (pH 6.5, 50°C, mutant I86A); 0.51 mM-1 s-1 for 1-(2-thienyl)acetone (pH 6.5, 50°C, mutant I86A); 0.62 mM-1 s-1 for 2',4'-difluoro-acetophenone (pH 6.5, 50°C, mutant I86A); 0.63 mM-1 s-1 for 1-(3-pyridyl)acetone (pH 6.5, 50°C, wild-type enzyme); 0.65 mM-1 s-1 for 3'-bromo-acetophenone (pH 6.5, 50°C, wild-type enzyme); 1.05 mM-1 s-1 for 1-(4-pyridyl)acetone (pH 6.5, 50°C, mutant I86A); 1.08 mM-1 s-1 for acetone (pH 6.5, 50°C, wild-type enzyme); 1.3 mM-1 s-1 for 3'-chloro-acetophenone (pH 6.5, 50°C, wild-type enzyme); 1.33 mM-1 s-1 for acetone (pH 6.5, 50°C, mutant I86A); 1.5 mM-1 s-1 for 1-phenylpropanone (pH 6.5, 50°C, wild-type enzyme); 1.6 mM-1 s-1 for 1-(2-pyridyl)acetone (pH 6.5, 50°C, mutant I86A); 1.9 mM-1 s-1 for acetophenone (pH 6.5, 50°C, wild-type enzyme); 2.4 mM-1 s-1 for 1-(4-pyridyl)acetone (pH 6.5, 50°C, wild-type enzyme); 4.3 mM-1 s-1 for 1-(3-thienyl)acetone (pH 6.5, 50°C, mutant I86A); 8.1 mM-1 s-1 for 1-phenylpropanone (pH 6.5, 50°C, mutant I86A); 14.9 mM-1 s-1 for acetophenone (pH 6.5, 50°C, mutant I86A)
Variants: C295A (the mutant shows an increased size of the alkyl group which can bind in the substrate small pocket by one carbon atom compared to the wild-type enzyme); I86A (the mutant shows altered substrate specificity and expands substrate specificity to include acetophenone, which is a very poor substrate for wild-type SADH, but also reverses the usual preferred stereochemistry to produce the anti-prelog R-product. I86A SADH exhibits limited reactivity with substituted acetophenones, fluorine being the only tolerable substituent); I86A/C295A (the mutant enzyme shows broadened substrate specificity for aryl ketones and broadened substrate specificity for meta-substituted, but not para-substituted, acetophenones compared to the wild-type enzyme. The increase of the substrate specificity of I86A/C295A SADH is accompanied by a decrease in the kcat/Km values of acetophenones, possibly due to the substrates fitting loosely inside the more open active site)
Subunits: x * 37700, SDS-PAGE
pH optimum: 6.5
Temperature optimum: 50 °C
Purification: native enzyme by a procedure including RedA-agarose affinity chromatography to electrophoretical homogeneity

Peng, Y.; Zhang, Y. Continuous preparation of (R)-phenyl-ethanediol by catalysis of nanoparticles immobilized bi-enzyme coupling system (2016), Chin. J. Proc. Engin., 16, 286-291 .
Organisms: Morganella morganii, Morganella morganii CMCC(B)49208
Natural substrates and products: (R)-1-phenylethanol + NAD+ -> acetophenone + NADH + H+ [Morganella morganii, Morganella morganii CMCC(B)49208]
Substrates and products: the enzyme is coupled with formate dehydrogenase and co-immobilized on SiO2 particles, the system is capable for continuous catalytic conversion of beta-hydroxyacetophenone to optically pure (R)-phenylethanediol with in situ NADH regeneration and recycling, reusable system, method overview [Morganella morganii, Morganella morganii CMCC(B)49208]
Cofactors: NAD+ [Morganella morganii]
pH optimum: 6.5 (in the coupled nanaparticle-immobilized system) [Morganella morganii]
Temperature optimum: 40 °C (in the coupled nanaparticle-immobilized system) [Morganella morganii]
Application: synthesis (the enzyme is coupled with formate dehydrogenase and co-immobilized on SiO2 particles, the system is used for continuous catalytic conversion of beta-hydroxyacetophenone to optically pure (r)-phenylethanediol with in situ NADH regeneration and recycling. Reusable system, method overview) [Morganella morganii]

He, S.; Wang, Z.; Zou, Y.; Chen, S.; Xu, X. Purification and characterization of a novel carbonyl reductase involved in oxidoreduction of aromatic beta-amino ketones/alcohols (2014), Process Biochem., 49, 1107-1112 .
Organisms: Kocuria rhizophila
Substrates and products: (R)-adrenaline + NAD+ <=> ? + NADH + H+; 2-amino-3',4'-dihydroxyacetophenone + NADH + H+ <=> ? + NAD+; 2-amino-4'-amino-acetophenone + NADH + H+ <=> ? + NAD+; 2-amino-4'-hydroxyacetophenone + NADH + H+ <=> ? + NAD+; 2-amino-acetophenone + NADH + H+ <=> (R)-2-amino-1-phenylethanol + NAD+; 2-amino-acetophenone + NADH + H+ <=> ? + NAD+; 2-bromoacetophenone + NADH + H+ <=> ? + NAD+; acetaldehyde + NAD+ <=> ethanol + NADH + H+; acetone + NADH + H+ <=> propan-2-ol + NAD+; acetophenone + NADH + H+ <=> 1-phenylethanol + NAD+; adrenalone + NADH + H+ <=> (R)-epinephrine + NAD+ (the NAD(H)-dependent dehydrogenase catalyzes the asymmetric reduction of adrenalone (corticosterone) to (R)-epinephrine, with an enantiomeric excess (e.e value) of more than 99%); adrenosterone + NADH + H+ <=> ? + NAD+; benzoylformic acid + NADH + H+ <=> ? + NAD+; ephedrine + NAD+ <=> 1-(3,4-dihydroxyphenyl)-2-(methylamino)-propan-1-one + NADH + H+; formaldehyde + NADH + H+ <=> methanol + NAD+; isoproterenol + NAD+ <=> 1-(3,4-dihydroxyphenyl)-2-[(propan-2-yl)amino]ethane-1-one + NADH + H+; the enzyme catalyzes transformation of aromatic beta-amino ketones to the corresponding chiral alcohols. The purified enzyme yields pure (R)-enantiomer product with high activity and utilizes NADH as the cofactor. The enzyme shows selectivity for many aromatic beta-amino ketones/alcohols such as 2-amino-acetophenone, 2-amino-4'-hydroxyacetophenone, isoproterenol, and ephedrine. Substrate specificity, overview. No or poor activity with L-Tyr, L-Phe, Trp, ethanol, methanol, acetanilide, ethalacetoacetate, 2-phenethyl alcohol, and phenylmethanol; norepinephrine + NAD+ <=> ? + NADH + H+; phenylephrine + NAD+ <=> 1-(3-hydroxyphenyl)-2-(methylamino)ethane-1-one + NADH + H+
Cofactors: the enzyme shows no activity for NADPH or NADP+; NAD+; NADH
Metals and ions: Ca2+ (activates); Mg2+ (activates); Mn2+ (activates); (R)-epinephrine dehydrogenase is not a zinc metalloenzyme; NH4+ (activates)
Inhibitors (-): Ag+ (complete inhibition); Al3+; Co2+; Cu2+ (complete inhibition); EDTA (inhibitory at high concentration); Fe2+; Hg2+ (complete inhibition); Pb2+; Zn2+ (inhibits at 1 mM)
KM: Michaelis-Menten kinetics; 0.189 mM for adrenalone (pH 7.0, 40°C); 0.204 mM for NADH (pH 7.0, 40°C); 0.284 mM for NADH (pH 7.0, 40°C); 0.455 mM for (R)-adrenaline (pH 7.0, 40°C)
Specific activity: 190.2 µmol/min/mg (purified native enzyme, pH 7.0, 40°C)
Subunits: homodimer (2 * 33000, SDS-PAGE)
Molecular weight: 67000 Da (gel filtration)
pH optimum: 6
pH range: 5.5-6.5 (more than 80% of maximum activity is displayed in the pH range of pH 5.5-6.5. Below pH 4.5 or above pH 7.0 the activity decreases rapidly)
Temperature optimum: 45 °C
Temperature range: 20-70 °C (activity range, profile overview. More than 80% of the maximum activity between 40°C and 55°C, above 60°C, the enzyme activity decreases sharply)
pH stability: 4.5-7 (the purifed enzyme retains 80% of its original activity over a broad range of pH 4.5-7.0 at 45°C for 24 h)
Thermal stability: 20-40 °C (purified enzyme, stable at); 55 °C (purified enzyme, retains almost 40% of maximal activity for 60 min); 60 °C (purified enzyme, 60 min, inactivation)
Purification: native enzyme 226fold to homogeneity by ammonium sulfate fractionation, anion exchange and hydrophobic interaction chromatography, followed by gel filtration
Application: synthesis (the enzyme might be useful in application as a replacement of chemical synthesis of aromatic chiral beta-amino alcohols)

Zhou, Y.; Peng, Q.; Zhang, L.; Cheng, S.; Zeng, L.; Dong, F.; Yang, Z. Characterization of enzymes specifically producing chiral flavor compounds (R)- and (S)-1-phenylethanol from tea (Camellia sinensis) flowers (2019), Food Chem., 280, 27-33 .
Organisms: Camellia sinensis
Substrates and products: acetophenone + NADPH + H+ -> (1R)-1-phenylethanol + NADP+
Cofactors: NADPH (strong preference for NADPH as cofactor)
Metals and ions: the addition of Mg2+ does not affect the enzyme activity significantly
Localisation: cytoplasm
Source tissue: flower; leaf
Subunits: x * 28660, calculated from amino acid sequence
pH optimum: 8
Temperature optimum: 55 °C
Cloning: expressed in Escherichia coli Rosetta (DE3) cells and Arabidopsis thaliana protoplast
Purification: Ni Sepharose column chromatography

Enzyme: EC 1.1.1.B4: (R)-specific secondary alcohol dehydrogenase (NADH).
Nealon 2016, Names used: SADH; secondary alcohol dehydrogenase
Peng 2016, Names used: carbonyl reductase [Morganella morganii]; mLDH [Morganella morganii]
He 2014, Names used: (R)-epinephrine dehydrogenase; carbonyl reductase
Zhou 2019, Protein: A0A494WKI6 (cultivar Jinxuan)
Zhou 2019, Names used: (R)-1-phenylethanolsynthase; RPES; SDR; short chain dehydrogenase